Organism: Saccharomyces cerevisiae
Source: UbiBrowser, known E3 ligase substrates

Substrates (1):
- RAD4 (Rad4p): PMID 22199232

E3 family: F-box
E3 ubiquitin ligase: RAD7 (UV-damaged DNA-binding protein RAD7)
